MNXR148206: 12beta-hydroxysteroid:NADP+ 12-oxidoreductase

Reaction: 2 H(+) + 3alpha,7alpha-dihydroxy-12-oxo-5beta-cholanate + NADPH = NADP(+) + 3alpha,7alpha,12beta-Trihydroxy-5beta-cholanate
Mass and charge balanced.
Compounds:
- H(+) (MNXM1; mnx:PROTON), H, charge 1, SMILES [H+]
- 3alpha,7alpha-dihydroxy-12-oxo-5beta-cholanate (MNXM732607; chebi:11901), C24H37O5, charge -1, SMILES C[C@H](CCC(=O)[O-])[C@H]1CC[C@H]2[C@@H]3[C@H](O)C[C@@H]4C[C@H](O)CC[C@]4(C)[C@H]3CC(=O)[C@]12C
- NADPH (MNXM738702; chebi:57783), C21H26N7O17P3, charge -4, SMILES NC(=O)C1=CN([C@@H]2O[C@H](COP(=O)([O-])OP(=O)([O-])OC[C@H]3O[C@@H](N4C=NC5=C4N=CN=C5N)[C@H](OP(=O)([O-])[O-])[C@@H]3O)[C@@H](O)[C@H]2O)C=CC1
- NADP(+) (MNXM5; chebi:58349), C21H25N7O17P3, charge -3, SMILES NC(=O)C1=CC=C[N+]([C@@H]2O[C@H](COP(=O)([O-])OP(=O)([O-])OC[C@H]3O[C@@H](N4C=NC5=C4N=CN=C5N)[C@H](OP(=O)([O-])[O-])[C@@H]3O)[C@@H](O)[C@H]2O)=C1
- 3alpha,7alpha,12beta-Trihydroxy-5beta-cholanate (MNXM736056; keggC:C04661), C24H40O5, charge 0, SMILES C[C@@H](CCC(=O)O)[C@H]1CC[C@H]2[C@@H]3[C@H](O)C[C@@H]4C[C@H](O)CC[C@]4(C)[C@H]3C[C@@H](O)[C@]12C
EC numbers: 1.1.1.238 (12beta-hydroxysteroid dehydrogenase)

The same reaction in each source database:
- KEGG R03495 (12beta-hydroxysteroid:NADP+ 12-oxidoreductase): 3alpha,7alpha,12beta-Trihydroxy-5beta-cholanate + NADP+ <=> 3alpha,7alpha-Dihydroxy-12-oxo-5beta-cholanate + NADPH + H+
